CAND1
Organism: Homo sapiens
Identifier: Q86VP6
Protein name: Cullin-associated NEDD8-dissociated protein 1

Regulation collected from pathway and interaction resources:
- ATR (Serine/threonine-protein kinase ATR) acts on CAND1 [SPIKE; PMID 17478428]
- MYC (Myc proto-oncogene protein) activates CAND1 [SPIKE; PMID 17093053]
- E2F4 (Transcription factor E2F4) regulates transcription of CAND1 [HTRIdb, PAZAR, ReMap, DoRothEA confidence B; PMID 17531812]
- ESR1 (Estrogen receptor) regulates transcription of CAND1 [HTRIdb; PMID 18414489]
- hsa-miR-1-3p targets the mRNA of CAND1 [miRTarBase, miRecords; PMID 15685193]
- Binding partners, no direction known: CUL2 [HINT, HPRD, InnateDB, IntAct, SPIKE; PMID 12504026, 12609982, 21778237, 17145710]; CUL3 [HINT, HPRD, InnateDB, IntAct, SPIKE; PMID 12609982, 26286618, 34591642, 38332366, 17145710]; CUL4B [DIP, HINT, HPRD, InnateDB, IntAct, SPIKE; PMID 25435324, 12504026, 12609982, 22118460, 26496610, 31973889, 21145461, 17145710]

Intercellular roles and location: ecm, intracellular, transmembrane